LIN7A (lin-7 homolog A (C. elegans))
Signalling relations curated in SPIKE. Organism: Homo sapiens.

Interacts with: CASK (IP) [PMID 16688213]; BAIAP2 (IP) [PMID 16713569]